peroxyvanadate
Mus musculus, Comparative Toxicogenomics Database, MeSH C500599

Peroxyvanadate results in increased phosphorylation of protein:
- Stat1 (PMID 12847270)

Interactions in context:
- peroxyvanadate inhibits the reaction [15-deoxy-delta(12,14)-prostaglandin J2 inhibits the reaction [IFNG protein results in increased abundance of Nitric Oxide]] (PMID 12847270)
- peroxyvanadate inhibits the reaction [15-deoxy-delta(12,14)-prostaglandin J2 inhibits the reaction [IFNG protein results in increased phosphorylation of STAT1 protein]] (PMID 12847270)
- peroxyvanadate promotes the reaction [IFNG protein results in increased abundance of Nitric Oxide] (PMID 12847270)
- peroxyvanadate promotes the reaction [IFNG protein results in increased phosphorylation of STAT1 protein] (PMID 12847270)
- peroxyvanadate promotes the reaction [IL6 protein results in increased phosphorylation of STAT3 protein] (PMID 12847270)
- 15-deoxy-delta(12,14)-prostaglandin J2 inhibits the reaction [peroxyvanadate results in increased phosphorylation of STAT1 protein] (PMID 12847270)
